Pathway: UMP biosynthesis via de novo pathway
Organism: Methanothrix thermoacetophila (strain DSM 6194 / JCM 14653 / NBRC 101360 / PT) (Methanosaeta thermophila)

Class: Pyrimidine metabolism

Sub-pathway: (S)-dihydroorotate from bicarbonate
Step 1 of 3: Carbamoyl phosphate synthase large chain, gene carB (Mthe_1254), UniProt A0B8K9, EC 6.3.4.16, 6.3.5.5
  hydrogencarbonate + L-glutamine + 2 ATP + H2O = carbamoyl phosphate + L-glutamate + 2 ADP + phosphate + 2 H(+) [RHEA:18633]
  hydrogencarbonate + NH4(+) + 2 ATP = carbamoyl phosphate + 2 ADP + phosphate + 2 H(+) [RHEA:18029]
  Cofactors: Mg(2+), Mn(2+)
  Function: Large subunit of the glutamine-dependent carbamoyl phosphate synthetase (CPSase). CPSase catalyzes the formation of carbamoyl phosphate from the ammonia moiety of glutamine, carbonate, and phosphate donated by ATP, constituting the first step of 2 biosynthetic pathways, one leading to arginine and/or urea and the other to pyrimidine nucleotides. The large subunit (synthetase) binds the substrates ammonia (free or transferred from glutamine from the small subunit), hydrogencarbonate and ATP and carries out an ATP-coupled ligase reaction, activating hydrogencarbonate by forming carboxy phosphate which reacts with ammonia to form carbamoyl phosphate.
  Evidence for the pathway: by sequence model
Step 2 of 3: Aspartate carbamoyltransferase catalytic subunit, gene pyrB (Mthe_1256), UniProt A0B8L1, EC 2.1.3.2
  carbamoyl phosphate + L-aspartate = N-carbamoyl-L-aspartate + phosphate + H(+) [RHEA:20013]
  Function: Catalyzes the condensation of carbamoyl phosphate and aspartate to form carbamoyl aspartate and inorganic phosphate, the committed step in the de novo pyrimidine nucleotide biosynthesis pathway.
  Evidence for the pathway: by sequence model
